Curated chemical-gene interactions, Comparative Toxicogenomics Database
Organism: Pimephales promelas

Effects on cell and tissue processes:
- the compound results in increased DNA modification, in Tissues (PMID 27750016)
- [the compound results in increased DNA modification] which results in increased abundance of 8-Hydroxy-2'-Deoxyguanosine, in Tissues (PMID 27750016)

Compound: cumene hydroperoxide (MeSH C007164)
